Possible Homo sapiens genes, matched automatically to the figure's text: CTNNB1, LRP6, LRP5, GSK3B, APC, SOST, RUNX2
Possible Mus musculus genes, matched automatically to the figure's text: Ctnnb1, Lrp6, Lrp5, Apc, Sost, Dkk1, Runx2

Caption: Wnt/β-catenin signaling pathway in the pathogenesis of skeletal fluorosis. (a) Wnt signaling is inhibited; (b) Wnt signaling is activated. GSK-3β: glycogen synthase kinase-3β; Dkk-1: dickkopf-related protein 1; LRP5/6: low-density lipoprotein receptor-related protein 5/6; TCF/LEF: T-cell factor/lymphatic enhancer factor; Runx2: Runt-related transcription factor 2; SOST: serum sclerostin.
Paper: Progress of Signaling Pathways, Stress Pathways and Epigenetics in the Pathogenesis of Skeletal Fluorosis. Lichun Qiao, et al. Int J Mol Sci. 2021 Nov;22(21):11932. PMC8584317, F1
Pathway figure: Progress of Signaling Pathways, Stress Pathways and Epigenetics in the Pathogenesis of Skeletal Fluorosis
